Pathway: biotin biosynthesis
Organism: Desulfovibrio desulfuricans (strain ATCC 27774 / DSM 6949 / MB)

Class: Cofactor biosynthesis

Member: Putative 8-amino-7-oxononanoate synthase, gene bioF (Ddes_0423), UniProt B8J3V0, EC 2.3.1.47
  6-carboxyhexanoyl-[ACP] + L-alanine + H(+) = (8S)-8-amino-7-oxononanoate + holo-[ACP] + CO2 [RHEA:42288]
  Cofactors: pyridoxal 5'-phosphate
  Function: Catalyzes the decarboxylative condensation of pimeloyl-[acyl-carrier protein] and L-alanine to produce 8-amino-7-oxononanoate (AON), [acyl-carrier protein], and carbon dioxide.

Sub-pathway: biotin from 7,8-diaminononanoate
Step 2 of 2: Biotin synthase, gene bioB (Ddes_1301), UniProt B8J0C6, EC 2.8.1.6
  (4R,5S)-dethiobiotin + (sulfur carrier)-SH + 2 reduced [2Fe-2S]-[ferredoxin] + 2 S-adenosyl-L-methionine = (sulfur carrier)-H + biotin + 2 5'-deoxyadenosine + 2 L-methionine + 2 oxidized [2Fe-2S]-[ferredoxin] [RHEA:22060]
  Cofactors: [4Fe-4S] cluster, [2Fe-2S] cluster
  Evidence for the pathway: by sequence model
